Fcgr2b: innate immunity interactions
Curated in InnateDB. Organism: Mus musculus.

- Fos interacts with Fcgr2b (physical association; Fos dna, Fcgr2b dna). chromatin immunoprecipitation assay, mature B cell, Burkitt lymphoma cell line, PMID 23109709
- Jun interacts with Fcgr2b (physical association; Fcgr2b dna). chromatin immunoprecipitation assay, mature B cell, Burkitt lymphoma cell line, PMID 23109709
- Sfpi1 interacts with Fcgr2b (physical association; Fcgr2b dna). chromatin immunoprecipitation assay, lymphocyte, bone marrow cell line, PMID 21474105
- Trim33 interacts with Fcgr2b (physical association; Fcgr2b dna). chromatin immunoprecipitation assay, hematopoietic stem cell, bone marrow, PMID 21474105